# C8x-C8y:*-C1y:C8x+C8y-C8x+C8y
KEGG reaction class RC00432 (atom-type changes at the reaction centre, the different atoms and the matched atoms)

[Substrate-product pairs]
* Uracil / Pseudouridine 5'-phosphate
* UWM6 / C1'-C9-Glycosylated UWM6

[Reactions]
* Uracil + D-Ribose 5-phosphate <=> Pseudouridine 5'-phosphate + H2O (R01055)
* UWM6 + dTDP-D-olivose <=> C1'-C9-Glycosylated UWM6 + dTDP (R09345)

[Pathways]
* Pyrimidine metabolism (rn00240)
* Biosynthesis of type II polyketide products (rn01057)
* Metabolic pathways (rn01100)
* Biosynthesis of secondary metabolites (rn01110)

[Orthologs]
* glycosyltransferase [EC:2.4.1.-] (K15936)
* pseudouridylate synthase [EC:4.2.1.70] (K16329)
* pseudouridylate synthase / pseudouridine kinase [EC:4.2.1.70 2.7.1.83] (K16330)
